# Dyrk1a (dual specificity tyrosine phosphorylation regulated kinase 1A)

Organism: Oryctolagus cuniculus
Source: PhosphoSitePlus kinase-substrate dataset
Notation: residue and position, then seven residues on each side, with modifiable residues in lower case

Substrates (1):
- GYS1 (glycogen synthase 1): S641 YRYPRPAsVPPsPSL in Glycogen_syn (in vivo, mouse kinase)
